MNXR134632: (1S,2S,4R)-menth-8-ene-1,2-diol:NAD+ 2-oxidoreductase

Reaction: (1S,2S,4R)-limonene-1,2-diol (MNXM732006) = (1S,4R)-1-hydroxylimonen-2-one (MNXM733087)
Not balanced or not checked.
Compounds:
- (1S,2S,4R)-limonene-1,2-diol (MNXM732006; chebi:18515), C10H18O2, charge 0, SMILES C=C(C)[C@@H]1CC[C@](C)(O)[C@@H](O)C1
- (1S,4R)-1-hydroxylimonen-2-one (MNXM733087; chebi:38249), C10H16O2, charge 0, SMILES C=C(C)[C@@H]1CC[C@](C)(O)C(=O)C1
EC numbers: 1.1.1.297 (limonene-1,2-diol dehydrogenase)

The same reaction in each source database:
- ModelSEED rxn04265 ((1S,2S,4R)-menth-8-ene-1,2-diol:NAD+ 2-oxidoreductase; NAD+-dependent limonene-1,2-diol dehydrogenase; R06399; limonene-1,2-diol dehydrogenase; limonene-1,2-diol:(acceptor) 2-oxidoreductase; menth-8-ene-1,2-diol:NAD+ oxidoreductase): Limonene-1,2-diol = 2 H+ + (1S,4R)-1-Hydroxy-2-oxolimonene
